A lipid-related gene of Mus musculus (LIPID MAPS Proteome Database).

Summary: This gene is one of three genes in mouse which encode a galactoside 2-L-fucosyltransferase. These genes differ in their developmental- and tissue-specific expression. The encoded type II membrane protein is anchored in the Golgi apparatus and controls the final step in the creation of alpha (1,2) fucosylated carbhohydrates by the addition of a terminal fucose in an alpha (1,2) linkage. This enzyme is involved in the synthesis of the Lewis antigen as well as the H-antigen, a precursor of the A and B antigens of the ABH histo-blood group. The biological function of the fucosylated carbhohydrate products is thought to involve cell-adhesion and interactions with microorganisms. Disruption of this gene results in altered glycosylation of gastric mucosa and uterine epithelia. Alternative splicing results in multiple transcript variants. [provided by RefSeq, Dec 2012]
GO function: fucosyltransferase activity (IDA); galactoside 2-alpha-L-fucosyltransferase activity (IDA)
GO process: fucosylation (IDA); protein glycosylation (IDA)
GO component: extracellular vesicular exosome (IEA); membrane (IEA)
Domains: Glycosyl transferase, family 11

The entry described above is Fut2, fucosyltransferase 2 (Mus musculus).